UMP
Type: small molecule
Organism: Homo sapiens
Identifier: CHEBI:16695

Curated causal relations that act on it:
- UMPS (Uridine 5'-monophosphate synthase) up-regulates the quantity of UMP (small molecule) by chemical modification.
  Evidence (PMID 2912371; Homo sapiens): Uridine 5'-phosphate (UMP) synthase contains two sequential catalytic activities for the synthesis of orotidine 5'-phosphate (OMP) from orotate (EC 2.4.2.10, orotate phosphoribosyltransferase) and the decarboxylation of OMP to form UMP (EC 4.1.1.23, OMP decarboxylase).
- orotidine 5'-phosphate(3-) (small molecule) up-regulates the quantity of UMP (small molecule) as its precursor.
  Evidence (PMID 2912371; Homo sapiens): Uridine 5'-phosphate (UMP) synthase contains two sequential catalytic activities for the synthesis of orotidine 5'-phosphate (OMP) from orotate (EC 2.4.2.10, orotate phosphoribosyltransferase) and the decarboxylation of OMP to form UMP (EC 4.1.1.23, OMP decarboxylase).